MNXR191480: RXN-11422.c

Reaction: (Z)-1-(glutathion-S-yl)-N-hydroxy-omega-(methylsulfanyl)butan-1-imine + H2O = 4-methylthiobutanonitrile oxide + glutathione
Mass and charge balanced.
Compounds:
- (Z)-1-(glutathion-S-yl)-N-hydroxy-omega-(methylsulfanyl)butan-1-imine (MNXM10224; metacycM:CPD-12390), C15H25N4O7S2, charge -1, SMILES CSCCC/C(=N/O)SC[C@H](NC(=O)CC[C@H]([NH3+])C(=O)[O-])C(=O)NCC(=O)[O-]
- H2O (WATER; mnx:WATER), H2O, charge 0, SMILES [H]O[H]
- 4-methylthiobutanonitrile oxide (MNXM1104980; seedM:cpd23389), C5H11NO2S, charge 0, SMILES CSCCCC[N+](=O)[O-]
- glutathione (MNXM490899; chebi:57925), C10H16N3O6S, charge -1, SMILES [NH3+][C@@H](CCC(=O)N[C@@H](CS)C(=O)NCC(=O)[O-])C(=O)[O-]

The same reaction in each source database:
- ModelSEED rxn21811 (RXN-11422.c): GSH + H+ + 4-methylthiobutanonitrile oxide = H2O + 4-methylthiobutylhydroximoyl-glutathione
